2-Chlorobiphenyl
KEGG compound C14353
Also called: 2-Monochlorobiphenyl; PCB 1

[Properties]
* Formula: C12H9Cl
* Exact mass: 188.0393
* Mol weight: 188.6529

[Cross-references]
* CAS: 2051-60-7
* PubChem: 17395353
* ChEBI: 34269
* NIKKAJI: J47.940C
